Pathway figure: Hybrid promoter engineering strategies in Yarrowia lipolytica: isoamyl alcohol production as a test study
Paper: Hybrid promoter engineering strategies in Yarrowia lipolytica: isoamyl alcohol production as a test study. Yu Zhao, et al. Biotechnol Biofuels. 2021;14:149. PMC8252286, F1

Caption: Strategy of promoter engineering using isoamyl alcohol production as the test study. An artificial hybrid promoter library that covers a wide range of promoter strength was constructed, and applied to optimize the isoamyl alcohol synthesis pathway in Y. lipolytica
